A KEGG ortholog group

[Functional classification]
* KEGG Orthology (KO) > Brite Hierarchies > Protein families: signaling and cellular processes > Transporters
* Transporters > Phosphotransferase system (PTS) > Enzyme II > Beta-glucoside-specific II component

Name of this ortholog: beta-glucoside PTS system EIIA component
KEGG ortholog K02755
Symbol: bglFa
EC: 2.7.1.-

[Cross-references]
* COG: COG2190
* GO: 0008982
* TC: 4.A.1.2.2 4.A.1.2.5 4.A.1.2.6 4.A.1.2.11
